MNXR169410: reaction in the MetaNetX namespace

Reaction: (+)-dehydrodiconiferyl acid + a quinone = (+)-dehydrodiconiferyl acid ketone + a quinol
Mass and charge balanced.
Compounds:
- (+)-dehydrodiconiferyl acid (MNXM162510; chebi:131937), C20H19O7, charge -1, SMILES COC1=CC([C@H]2OC3=C(OC)C=C(/C=C/C(=O)[O-])C=C3[C@@H]2CO)=CC=C1O
- a quinone (MNXM740099; chebi:132124), C6O2*4, charge 0, SMILES [*]C1=C([*])C(=O)C([*])=C([*])C1=O
- (+)-dehydrodiconiferyl acid ketone (MNXM162512; chebi:131936), C20H17O7, charge -1, SMILES COC1=CC([C@H]2OC3=C(OC)C=C(/C=C/C(=O)[O-])C=C3[C@@H]2C=O)=CC=C1O
- a quinol (MNXM56807; chebi:24646), C6H2O2*4, charge 0, SMILES [*]C1=C([*])C(O)=C([*])C([*])=C1O

The same reaction in each source database:
- Rhea 49868: (+)-dehydrodiconiferyl acid + a quinone = (+)-dehydrodiconiferyl acid ketone + a quinol
